Reduced, Presynaptic release of glutamate
Key event 383, AOP-Wiki

Level of organisation: Molecular
Cell type: neuron
Component: process glutamate secretion (GO:0014047), object glutamate(1-) (CHEBI:14321), action decreased
Upstream events: Reduced levels of BDNF
Downstream events: Decrease of synaptogenesis
Taxa (evidence): humans (high), rat (high), mice (high)

Part of:
- Chronic binding of antagonist to N-methyl-D-aspartate receptors (NMDARs) during brain development induces impairment of learning and memory abilities (AOP 13, as key event)

How it works:
Biological state: Glutamate is an amino acid with neurotransmitter function that is stored in presynaptic vesicles by the action of vesicular glutamate transporters (VGLUTs) and under physiological conditions is found at a concentration of 100 mmol/L per vesicle. Different mechanisms are involved in the release of glutamate (reviewed in Meldrum, 2000). Glutamate is mainly released from the vesicles in a Ca2+-dependent mechanism that involves N- and P/Q-type voltage-dependent Ca2+ channels, closely linked to vesicle docking sites. However, glutamate can also be released by reverse operation during reduction of Na+ and K+ gradient across the membrane like for example during cerebral ischemia. Interestingly, the synaptic release of glutamate is controlled by a wide range of presynaptic receptors that are not only glutamatergic like Group II and Group III of glutamate metabotropic receptors but also cholinergic such as nicotinic and muscarinic, adenosine (A1), kappa opioid, γ-aminobutyric acid (GABA)B, cholecystokinin and neuropeptide Y (Y2) receptors.
The synaptic effects of glutamate are rapidly terminated by action of glutamate transporters (excitatory amino acid transporters [EAATs]) located on the plasma membrane of astrocytes and neurons. Therefore, pre-synaptically released glutamate is mostly transported via EAATs to astrocytes and only a small portion is re-uptaken from the synaptic cleft into the presynaptic terminals(Rundfeldt et al., 1994; Blanke and VanDongen, 2009).
Following its release, glutamate exerts its effects via ionotropic and metabotropic receptors. Although glutamate is available for binding to receptors for a short time, NMDA receptors show high affinity for this specific neurotransmitter that causes their activation compared to other receptors.
Biological compartments: Glutamate is the most abundant amino acid in the diet, consequently is found at higher levels in plasma compared to cerebrospinal fluid. The blood brain barrier prevents the entry of glutamate, meaning that the glutamate present in CNS is derived from de novo synthesis of this neurotransmitter relying on the recycling of the main resources. Glutamine and α-ketoglutarate are the major precursors of glutamate. Glutamine is converted via phosphate-activated glutaminase to glutamate and ammonia, whereas α-ketoglutarate is transaminated into glutamate (Platt, 2007). In glial cells, the glutamate is metabolised via glutamine synthase into glutamine or metabolised into α-ketoglutarate. These products are actively transported out of the glial cells and back into the pre-synaptic terminals for subsequent re-synthesis and storage of glutamate.
Five transporters of glutamate have been identified in the CNS. Two are expressed predominantly in glia and three in neurons (reviewed in Meldrum, 2000).
The presence of glutamate has also been demonstrated in other tissues and organs as glutamate receptors have been found to be expressed in pancreatic β-cells, osteoblasts and osteoclasts of bones (Nedergaard et al., 2002).
General role in biology: In mature nervous system, glutamate is known to play important role in synaptic plasticity. Similarly important is this neurotransmitter during development where it regulates neurogenesis, neurite outgrowth, synaptogenesis and apoptosis (reviewed in Mattson, 1996; Meldrum, 2000; Mattson, 2008).
The proper functioning of the central nervous system relays on the physiological homeostasis between glutamate and GABA, creating the opposite excitatory/inhibitory forces in the brain. Together, these two neurotransmitters constitute more than 90% of all neurotransmission. If this homeostasis is disturbed it could lead to anxiety disorders (Wieronska et al., 2015).

How it is measured or detected:
Methods that have been previously reviewed and approved by a recognized authority should be included in the Overview section above.
All other methods, including those well established in the published literature, should be described here.
Consider the following criteria when describing each method:
1. Is the assay fit for purpose?
2. Is the assay directly or indirectly (i.e. a surrogate) related to a key event relevant to the final
adverse effect in question?
3. Is the assay repeatable?
4. Is the assay reproducible?
No OECD methods are available to measure glutamate release.
There are radioactive assays like [3H]glutamate release assay and spectrophotometric commercially available kits to measure glutamate in cell culture medium (release) or intracellular (cell lysate) using LC-MS. Furthermore, neurotransmitters including glutamate can be measured by HPLC with fluorescence detector.

Taxonomic applicability:
Whereas glutamatergic transmission in vertebrates is excitatory, mediated by glutamate-gated cation channels, glutamate serves as both an excitatory and an inhibitory transmitter in invertebrates (Cleland, 1996).

References:
Blanke ML, VanDongen AMJ. (2009) Activation Mechanisms of the NMDA Receptor. In: Van Dongen AM, editor. Biology of the NMDA Receptor. Boca Raton (FL): CRC Press; Chapter 13. Available from: http://www.ncbi.nlm.nih.gov/books/NBK5274/
Cleland TA. (1996) Inhibitory glutamate receptor channels. Mol Neurobiol. 13: 97-136.
Mattson MP. (1996) Calcium and free radicals: mediators of neurotrophic factor and excitatory transmitter regulated developmental plasticity and cell death. Perspect Dev Neurobiol. 3: 79-91.
Mattson MP. (2008) Glutamate and neurotrophic factors in neuronal plasticity and disease. Ann N Y Acad Sci. 1144: 97-112.
Meldrum BS. (2000) Glutamate as a neurotransmitter in the brain: review of physiology and pathology. J Nutr. 130: 1007S-1015S.
Nedergaard M, Takano T, Hansen AJ. (2002) Beyond the role of glutamate as a neurotransmitter. Nat Rev Neurosci. 3: 748-755.
Platt SR. (2007) The role of glutamate in central nervous system health and disease-a review. Vet J. 173: 278-286.
Rundfeldt C, Wlaź P, Löscher W. (1994) Anticonvulsant activity of antagonists and partial agonists for the NMDAR-associated glycine site in the kindling model of epilepsy. Brain Res. 653: 125-130.
Wieronska JM, Kłeczek N, Woźniak M, Gruca P, Łasoń-Tyburkiewicz M, Papp M, Brański P, Burnat G, Pilc A. (2015) mGlu₅-GABAB interplay in animal models of positive, negative and cognitive symptoms of schizophrenia.Neurochem Int. 88: 97-109.